Exchange and demand reactions in Mycoplasmoides pneumoniae M129
Subsystem of Gaspari2019 - iEG158_mpn genome-scale metabolic model of Mycoplasma pneumoniae strain M129 (BioModels MODEL1912060001), a genome-scale metabolic model of Mycoplasmoides pneumoniae M129. It holds 93 reactions.

Boundary reactions, extra_organism, both ways: L-Threonine; L-Leucine; L-Arginine; L-Cysteine; Adenine; L-Glutamate; L-Aspartate; L-Lysine; L-Asparagine; L-Alanine; CO2; L-Isoleucine; Glycine; L-Tryptophan; L-Methionine; H+; L-Serine; H2O; L-Histidine; L-Valine; L-Glutamine; Phosphate; L-Tyrosine; L-Phenylalanine; Ammonia; Biomass; L-Proline; Choline; Cholesterol; Calcium; Chloride; Co2+; Copper; Lysidine; Potassium; Magnesium; Manganese; Molybdate; Sodium; Nickel; Pseudouridine; Putrescine; Sphingomyelin C16:0; Sphingomyelin C16:1; Sphingomyelin C18:0; Sphingomyelin C18:1; Sphingomyelin C18:2; Sphingomyelin C20:0; Sphingomyelin C20:4; Cardiolipin (tetraoctadec-11-enoyl, n-C18:1); Cardiolipin (18:2/18:2/18:2/18:2); Hexadecanoate (n-C16:0); Hexadecenoate (n-C16:1); Octadecanoate (n-C18:0); Octadecenoate (n-C18:1); Linoelaidic acid (all trans C18:2); Gamma-linolenic acid; Phosphatidylcholine(16:0/16:0); Phosphatidylcholine(16:1(9Z)/16:1(9Z)); Phosphatidylcholine(18:0/18:0); Phosphatidylcholine(18:1(9Z)/18:1(9Z)); Phosphatidylcholine(18:2(9Z,12Z)/18:2(9Z,12Z)); phosphatidylcholine (n-C18:3).

Boundary reactions, extra_organism, leaves the system: Pyridoxal; Cytidine; Adenosine 3',5'-bisphosphate; Guanine; D-Ribose; Folate; Thiamin; Uracil; O2; Riboflavin; L-Homocysteine; Pantetheine; Thymine; Acetate; DNA 5-methylcytosine; Hydrogen peroxide; Deoxycytidine; L-lactate; Nicotinate.

Boundary reactions, extra_organism, closed by default: L-Ascorbate; D-Mannitol; D-Mannose; Ornithine; D-Fructose.

Boundary reactions, extra_organism, enters the system: D-Glucose; Glycerol; Glycerol 3-phosphate.

Boundary reactions, cytosol, leaves the system: Nicotinamide adenine dinucleotide phosphate; Acyl carrier protein.

Boundary reactions, cytosol, both ways: Cardiolipin (n-C18:3).